E3 ubiquitin ligase: SKP2 (putative SCF ubiquitin ligase complex subunit SKP2)
Species: Saccharomyces cerevisiae
Database: UbiBrowser, known E3 ligase substrates
Description: E3 family: Other

Substrates (1):
- SKP2 (putative SCF ubiquitin ligase complex subunit SKP2): PMID 22199232
